Cdca7 (MGI:MGI:1914203)
GO-CAM causal activity model. Organism: Mus musculus.

Annotated activities:
- Cdca7 has no recorded molecular function [GO_REF:0000015]
- Cdca7 acts causally upstream of or within regulation of cell population proliferation [GO_REF:0000008]
Other statements:
- Cdca7 (located in nucleus) [GO_REF:0000008]